Heterotrimeric G protein complex (GNAS-L, GNB2, GNGT1)
Homo sapiens, CORUM

GNAS is alternatively spliced, the variant in this complex is GNAS-L.

Synonyms: GNAS-L-GNB2-GNGT1 complex; G protein alpha-beta-gamma trimer; G-protein alpha(s)-L-beta2-gamma1 complex
Functions: heterotrimeric G-protein complex; signal transduction; regulation of G protein-coupled receptor signaling pathway
Cell line: Sf9 cells
Purification: coimmunoprecipitation
Reference: PMID 25733868

Subunits (3):
- GNGT1 (G protein subunit gamma transducin 1): Guanine nucleotide-binding protein G(T) subunit gamma-T1
- GNB2 (G protein subunit beta 2): Guanine nucleotide-binding protein G(I)/G(S)/G(T) subunit beta-2
- GNAS (GNAS complex locus): Guanine nucleotide-binding protein G(s) subunit alpha isoforms short
